A biochemical reaction

Equation:
[SoxY protein]-S-(2-sulfodisulfanyl)-L-cysteine + H2O <=> [SoxY protein]-S-disulfanyl-L-cysteine + Sulfate

Compounds:
H2O (C00001, H2O)
Sulfate (C00059, H2SO4)
[SoxY protein]-S-disulfanyl-L-cysteine (C21814, C3H5NOS3R2)
[SoxY protein]-S-(2-sulfodisulfanyl)-L-cysteine (C21899)

Name of this reaction: [SoxY protein]-S-(2-sulfodisulfanyl)-L-cysteine sulfohydrolase
KEGG reaction R12097

Enzymes:
S-sulfosulfanyl-L-cysteine sulfohydrolase (EC 3.1.6.20)

Orthologs:
S-sulfosulfanyl-L-cysteine sulfohydrolase (soxB, K17224)
